Organism: Escherichia coli O6:K15:H31 (strain 536 / UPEC)

Member: Glutarate 2-hydroxylase, gene glaH (ECP_2622), UniProt Q0TEL8, EC 1.14.11.64
  glutarate + 2-oxoglutarate + O2 => (S)-2-hydroxyglutarate + succinate + CO2 [RHEA:13821]
  Cofactors: Fe(2+)
  Function: Acts as an alpha-ketoglutarate-dependent dioxygenase catalyzing hydroxylation of glutarate (GA) to L-2-hydroxyglutarate (L2HG). Functions in a L-lysine degradation pathway that proceeds via cadaverine, glutarate and L-2-hydroxyglutarate.
  Evidence for the pathway: by sequence model
Member: Gamma-aminobutyraldehyde dehydrogenase, gene patD (ECP_1446), UniProt Q0THX6, EC 1.2.1.19, 1.2.1.-
  4-aminobutanal + NAD(+) + H2O => 4-aminobutanoate + NADH + 2 H(+) [RHEA:19105]
  5-aminopentanal + NAD(+) + H2O => 5-aminopentanoate + NADH + 2 H(+) [RHEA:61632]
  Function: Catalyzes the oxidation 4-aminobutanal (gamma-aminobutyraldehyde) to 4-aminobutanoate (gamma-aminobutyrate or GABA). This is the second step in one of two pathways for putrescine degradation, where putrescine is converted into 4-aminobutanoate via 4-aminobutanal. Also functions as a 5-aminopentanal dehydrogenase in a a L-lysine degradation pathway to succinate that proceeds via cadaverine, glutarate and L-2-hydroxyglutarate.
  Evidence for the pathway: by sequence model

Pathway: Amino-acid degradation in Escherichia coli O6:K15:H31 (strain 536 / UPEC).
